sedoheptulose
Mus musculus, Comparative Toxicogenomics Database, MeSH C003011

Effects on cell and tissue processes:
- NFE2L2 protein affects the reaction [[sodium arsenite results in increased carbohydrate metabolic process] which results in increased abundance of sedoheptulose], in Liver (PMID 33933676)
- [sodium arsenite results in increased carbohydrate metabolic process] which results in increased abundance of sedoheptulose, in Liver (PMID 33933676)
